A KEGG ortholog group

Functional classification
KEGG Orthology (KO) > Not Included in Pathway or Brite > Unclassified: metabolism > Enzymes with EC numbers

This ortholog is pseurotin biosynthesis methyltransferase.
KEGG ortholog K22741
Symbol: PSOC
EC: 2.1.1.-

References
Tsunematsu Y et al. Elucidation of pseurotin biosynthetic pathway points to trans-acting C-methyltransferase: generation of chemical diversity. Angew Chem Int Ed Engl 53:8475-9 (2014) PMID:24939566
